2'-deoxymugineic acid phytosiderophore biosynthesis

Organisms with evidence: Saccharomyces cerevisiae, Homo sapiens, Helicobacter pylori 26695, Rattus norvegicus, Arabidopsis thaliana, Oryza sativa, Escherichia coli str. K-12 substr. MG1655, Bacillus subtilis, Catharanthus roseus, Hordeum vulgare, Solanum lycopersicum, Triticum aestivum, Zea mays
Source: MetaCyc

Reaction steps:
1. ATP + L-methionine + H2O => S-adenosyl-L-methionine + phosphate + diphosphate (EC 2.5.1.6; S-ADENMETSYN-RXN)
   enzyme: methionine adenosyltransferase, gene not recorded; cofactors: Co2+, Mn2+, Mg2+; activated by ammonium, K+; inhibited by GTP, cycloleucine, diphosphate, phosphate, S-adenosyl-L-methionine, ADP, L-ethionine, CTP, triphosphate
   enzyme: methionine adenosyltransferase [Saccharomyces cerevisiae], encoded by sam2 (YDR502C)
   enzyme: methionine adenosyltransferase [Saccharomyces cerevisiae], encoded by sam1 (YLR180W); cofactors: Mg2+, K+; activated by S-adenosyl-L-methionine; inhibited by GTP (competitive), cycloleucine (competitive), diphosphate (competitive), triphosphate (competitive), S-adenosyl-L-methionine, (2S)-2-aminohex-4-ynoate (competitive), trifluoromethionine (competitive), (2S,4Z)-2-aminohex-4-enoate (competitive)
   enzyme: S-adenosylmethionine synthase [Homo sapiens], encoded by MAT2B (MSTP045) + MAT2A (P31153)
   enzyme: methionine adenosyltransferase [Helicobacter pylori], encoded by metK (HP_0197); cofactors: Mg2+
   enzyme: methionine adenosyltransferase [Rattus norvegicus], encoded by Mat1a (P13444); inhibited by diphosphate, S-adenosyl-L-methionine
   enzyme: S-adenosylmethionine synthetase [Homo sapiens], encoded by MAT1A (Q00266)
   enzyme: methionine adenosyltransferase [Arabidopsis thaliana], encoded by SAM1 (At1g02500)
   enzyme: methionine adenosyltransferase [Oryza sativa], encoded by SAMS2 (Os01g0323600)
   enzyme: methionine adenosyltransferase [Escherichia coli], encoded by metK (b2942); cofactors: K+, Mg2+; inhibited by diimidotriphosphate (competitive), adenylyl-imidodiphosphate (competitive), UO2+, phosphate (noncompetitive), diphosphate (noncompetitive), triphosphate (competitive), L-norleucine, S-adenosyl-L-methionine (competitive), 3-(sulfanylcarbamoyl)-L-alanine (competitive); located in cytosol
   enzyme: S-adenosylmethionine synthetase [Bacillus subtilis], encoded by metK (BSU30550); cofactors: Mg2+; activated by K+ (allosteric)
   enzyme: methionine adenosyltransferase [Catharanthus roseus], encoded by SAMS1; located in cytoplasm
2. 3 S-adenosyl-L-methionine => 3 H+ + L-nicotianamine + 3 S-methyl-5'-thioadenosine (EC 2.5.1.43; 2.5.1.43-RXN)
   enzyme: nicotianamine synthase [Hordeum vulgare], encoded by NAS1 (Q9ZQV9)
   enzyme: nicotianamine synthase [Oryza sativa], encoded by NAS1 (OsI_010937), NAS3 (OsI_026451), NAS2 (OsI_010938)
   enzyme: nicotianamine synthase [Solanum lycopersicum], encoded by chln (Q9XGI7)
3. L-nicotianamine + 2-oxoglutarate <=> L-glutamate + 3''-deamino-3''-oxonicotianamine (EC 2.6.1.80; 2.6.1.80-RXN)
   enzyme: nicotianamine transferase [Hordeum vulgare], encoded by naatA (Q9ST02), naatB (Q9ST03); cofactors: pyridoxal 5'-phosphate
   enzyme: nicotianamine transferase [Oryza sativa], encoded by NAAT1 (Os02g0306401); cofactors: pyridoxal 5'-phosphate
4. 3''-deamino-3''-oxonicotianamine + NAD(P)H + H+ => 2'-deoxymugineate + NAD(P)+ (EC 1.1.1.285; 1.1.1.285-RXN)
   enzyme: 3′′-deamino-3′′-oxonicotianamine reductase [Oryza sativa], encoded by DMAS1 (LOC_Os03g13390)
   enzyme: 3′′-deamino-3′′-oxonicotianamine reductase [Triticum aestivum], encoded by DMAS1 (Q0PCF3)
   enzyme: 3′′-deamino-3′′-oxonicotianamine reductase [Hordeum vulgare], encoded by DMAS1 (Q0PCF4)
   enzyme: 3′′-deamino-3′′-oxonicotianamine reductase [Zea mays], encoded by DMAS1 (ZEAMMB73_Zm00001d028360)

Genes (18): sam2, sam1, MAT2B, MAT2A, metK, Mat1a, MAT1A, SAM1, SAMS2, SAMS1, NAS1, NAS3, chln, NAS2, naatA, naatB, NAAT1, DMAS1

Identifier: PWY-5912
Synonyms: DMA biosynthesis; Fe acquisition; iron acquisition; strategy II Fe-acquisition
Pathway class: Siderophore and Metallophore Biosynthesis
Linked pathways: 2'-deoxymugineate -> iron reduction and absorption -> Fe(III)-phytosiderophore transport -> hydroxylated mugineic acid phytosiderophore biosynthesis
Expected taxonomic range: Poaceae
Expected taxonomic range: Poaceae
